Heterotrimeric GPCR signaling pathway (through G alpha q, PLC beta and ERK cascade) ( GPCR signaling (G alpha q) ) (part 4 of 14)
Source: INOH, through Pathway Commons. Organism: Homo sapiens.
Pathway Commons derived these pairs by rule from the database's reactions. Any PMIDs belong to those reactions, and may not test the pair. Where INOH names a whole class, such as kinases, every member is listed, tested or not.

Binary relations derived from the pathway's reactions:
Found in complexes with one another: CXCR2, GDF2 [PMID 14734786].
Found in complexes with one another: CXCR2, GDF3 [PMID 14734786].
Found in complexes with one another: CXCR2, GDF5 [PMID 14734786].
Found in complexes with one another: CXCR2, GDF6 [PMID 14734786].
Found in complexes with one another: CXCR2, GDF7 [PMID 14734786].
Found in complexes with one another: CXCR2, GDF9 [PMID 14734786].
Found in complexes with one another: CXCR2, GDNF [PMID 14734786].
Found in complexes with one another: CXCR2, GH1 [PMID 14734786].
Found in complexes with one another: CXCR2, GHRH [PMID 14734786].
Found in complexes with one another: CXCR2, GIP [PMID 14734786].
Found in complexes with one another: CXCR2, GNRH1 [PMID 14734786].
Found in complexes with one another: CXCR2, GRP [PMID 14734786].
Found in complexes with one another: CXCR2, HBEGF [PMID 14734786].
Found in complexes with one another: CXCR2, HGF [PMID 14734786].
Found in complexes with one another: CXCR2, IFNA1 [PMID 14734786, 15561601].
Found in complexes with one another: CXCR2, IFNA10 [PMID 14734786, 15561601].
Found in complexes with one another: CXCR2, IFNA13 [PMID 14734786, 15561601].
Found in complexes with one another: CXCR2, IFNA14 [PMID 14734786, 15561601].
Found in complexes with one another: CXCR2, IFNA16 [PMID 14734786, 15561601].
Found in complexes with one another: CXCR2, IFNA17 [PMID 14734786, 15561601].
Found in complexes with one another: CXCR2, IFNA2 [PMID 14734786, 15561601].
Found in complexes with one another: CXCR2, IFNA21 [PMID 14734786, 15561601].
Found in complexes with one another: CXCR2, IFNA4 [PMID 14734786, 15561601].
Found in complexes with one another: CXCR2, IFNA5 [PMID 14734786, 15561601].
Found in complexes with one another: CXCR2, IFNA6 [PMID 14734786, 15561601].
Found in complexes with one another: CXCR2, IFNA7 [PMID 14734786, 15561601].
Found in complexes with one another: CXCR2, IFNA8 [PMID 14734786, 15561601].
Found in complexes with one another: CXCR2, IFNB1 [PMID 14734786, 15561601].
Found in complexes with one another: CXCR2, IFNG [PMID 14734786, 15561601].
Found in complexes with one another: CXCR2, IFNW1 [PMID 14734786, 15561601].
Found in complexes with one another: CXCR2, IGF1 [PMID 14734786].
Found in complexes with one another: CXCR2, IGF2 [PMID 14734786].
Found in complexes with one another: CXCR2, IHH [PMID 14734786].
Found in complexes with one another: CXCR2, IL10 [PMID 14734786, 15561601].
Found in complexes with one another: CXCR2, IL11 [PMID 14734786, 15561601].
Found in complexes with one another: CXCR2, IL12A [PMID 14734786, 15561601].
Found in complexes with one another: CXCR2, IL12B [PMID 14734786, 15561601].
Found in complexes with one another: CXCR2, IL13 [PMID 14734786, 15561601].
Found in complexes with one another: CXCR2, IL15 [PMID 14734786, 15561601].
Found in complexes with one another: CXCR2, IL16 [PMID 14734786, 15561601].
Found in complexes with one another: CXCR2, IL17A [PMID 14734786, 15561601].
Found in complexes with one another: CXCR2, IL18 [PMID 14734786, 15561601].
Found in complexes with one another: CXCR2, IL1A [PMID 14734786, 15561601].
Found in complexes with one another: CXCR2, IL1B [PMID 14734786, 15561601].
Found in complexes with one another: CXCR2, IL3 [PMID 14734786, 15561601].
Found in complexes with one another: CXCR2, IL4 [PMID 14734786, 15561601].
Found in complexes with one another: CXCR2, IL5 [PMID 14734786, 15561601].
Found in complexes with one another: CXCR2, IL6 [PMID 14734786, 15561601].
Found in complexes with one another: CXCR2, IL7 [PMID 14734786, 15561601].
Found in complexes with one another: CXCR2, IL9 [PMID 14734786, 15561601].
Found in complexes with one another: CXCR2, INHA [PMID 14734786].
Found in complexes with one another: CXCR2, INHBA [PMID 14734786].
Found in complexes with one another: CXCR2, INHBB [PMID 14734786].
Found in complexes with one another: CXCR2, INHBC [PMID 14734786].
Found in complexes with one another: CXCR2, INHBE [PMID 14734786].
Found in complexes with one another: CXCR2, INS [PMID 14734786].
Found in complexes with one another: CXCR2, JAG1 [PMID 14734786].
Found in complexes with one another: CXCR2, JAG2 [PMID 14734786].
Found in complexes with one another: CXCR2, KITLG [PMID 14734786, 15561601].
Found in complexes with one another: CXCR2, KNG1 [PMID 14734786].
Found in complexes with one another: CXCR2, LEP [PMID 14734786].
Found in complexes with one another: CXCR2, LHB [PMID 14734786].
Found in complexes with one another: CXCR2, LIF [PMID 14734786, 15561601].
Found in complexes with one another: CXCR2, LTA [PMID 14734786, 15561601].
Found in complexes with one another: CXCR2, MLN [PMID 14734786].
Found in complexes with one another: CXCR2, MSTN [PMID 14734786].
Found in complexes with one another: CXCR2, NDP [PMID 14734786].
Found in complexes with one another: CXCR2, NGF [PMID 14734786].
Found in complexes with one another: CXCR2, NODAL [PMID 14734786].
Found in complexes with one another: CXCR2, NPPA [PMID 14734786].
Found in complexes with one another: CXCR2, NPY [PMID 14734786].
Found in complexes with one another: CXCR2, NRG1 [PMID 14734786].
Found in complexes with one another: CXCR2, NRG2 [PMID 14734786].
Found in complexes with one another: CXCR2, NRG3 [PMID 14734786].
Found in complexes with one another: CXCR2, NRG4 [PMID 14734786].
Found in complexes with one another: CXCR2, NTF3 [PMID 14734786].
Found in complexes with one another: CXCR2, NTF4 [PMID 14734786].
Found in complexes with one another: CXCR2, OXT [PMID 14734786].
Found in complexes with one another: CXCR2, PDGFA [PMID 14734786].
Found in complexes with one another: CXCR2, PDGFB [PMID 14734786].
Found in complexes with one another: CXCR2, POMC [PMID 14734786].
Found in complexes with one another: CXCR2, PPY [PMID 14734786].
Found in complexes with one another: CXCR2, PRL [PMID 14734786].
Found in complexes with one another: CXCR2, PRLH [PMID 14734786].
Found in complexes with one another: CXCR2, PYY [PMID 14734786].
Found in complexes with one another: CXCR2, SCT [PMID 14734786].
Found in complexes with one another: CXCR2, SHH [PMID 14734786].
Found in complexes with one another: CXCR2, SST [PMID 14734786].
Found in complexes with one another: CXCR2, TAC1 [PMID 14734786].
Found in complexes with one another: CXCR2, TAC3 [PMID 14734786].
Found in complexes with one another: CXCR2, TGFA [PMID 14734786].
Found in complexes with one another: CXCR2, TGFB1 [PMID 14734786].
Found in complexes with one another: CXCR2, TGFB2 [PMID 14734786].
Found in complexes with one another: CXCR2, TGFB3 [PMID 14734786].
Found in complexes with one another: CXCR2, THPO [PMID 14734786, 15561601].
Found in complexes with one another: CXCR2, TNF [PMID 14734786, 15561601].
Found in complexes with one another: CXCR2, TNFSF10 [PMID 14734786, 15561601].
Found in complexes with one another: CXCR2, TRH [PMID 14734786].
Found in complexes with one another: CXCR2, TSHB [PMID 14734786].
Found in complexes with one another: CXCR2, TXLNA [PMID 14734786, 15561601].
Found in complexes with one another: CXCR2, VEGFA [PMID 14734786].
Found in complexes with one another: CXCR2, VEGFB [PMID 14734786].
Found in complexes with one another: CXCR2, VEGFC [PMID 14734786].
Found in complexes with one another: CXCR2, VEGFD [PMID 14734786].
Found in complexes with one another: CXCR2, VIP [PMID 14734786].
Found in complexes with one another: CXCR2, WNT1 [PMID 14734786].
Found in complexes with one another: CXCR2, WNT10A [PMID 14734786].
Found in complexes with one another: CXCR2, WNT10B [PMID 14734786].
Found in complexes with one another: CXCR2, WNT11 [PMID 14734786].
Found in complexes with one another: CXCR2, WNT16 [PMID 14734786].
Found in complexes with one another: CXCR2, WNT2 [PMID 14734786].
Found in complexes with one another: CXCR2, WNT2B [PMID 14734786].
Found in complexes with one another: CXCR2, WNT3 [PMID 14734786].
Found in complexes with one another: CXCR2, WNT3A [PMID 14734786].
Found in complexes with one another: CXCR2, WNT4 [PMID 14734786].
Found in complexes with one another: CXCR2, WNT5A [PMID 14734786].
Found in complexes with one another: CXCR2, WNT5B [PMID 14734786].
Found in complexes with one another: CXCR2, WNT6 [PMID 14734786].
Found in complexes with one another: CXCR2, WNT7A [PMID 14734786].
Found in complexes with one another: CXCR2, WNT7B [PMID 14734786].
Found in complexes with one another: CXCR2, WNT8A [PMID 14734786].
Found in complexes with one another: CXCR2, WNT8B [PMID 14734786].
Found in complexes with one another: CXCR2, WNT9A [PMID 14734786].
Found in complexes with one another: CXCR2, WNT9B [PMID 14734786].
Found in complexes with one another: DRD1, GNAQ, GNB3, GNGT2 [PMID 14734786].
Found in complexes with one another: DRD1, GNB5 [PMID 14734786].
Found in complexes with one another: AGT, DRD1 [PMID 14734786].
Found in complexes with one another: AREG, DRD1 [PMID 14734786].
Found in complexes with one another: AVP, DRD1 [PMID 14734786].
Found in complexes with one another: BDNF, DRD1 [PMID 14734786].
Found in complexes with one another: BMP10, DRD1 [PMID 14734786].
Found in complexes with one another: BMP15, DRD1 [PMID 14734786].
Found in complexes with one another: BMP2, DRD1 [PMID 14734786].
Found in complexes with one another: BMP3, DRD1 [PMID 14734786].
Found in complexes with one another: BMP4, DRD1 [PMID 14734786].
Found in complexes with one another: BMP5, DRD1 [PMID 14734786].
Found in complexes with one another: BMP6, DRD1 [PMID 14734786].
Found in complexes with one another: BMP7, DRD1 [PMID 14734786].
Found in complexes with one another: BMP8B, DRD1 [PMID 14734786].
Found in complexes with one another: BTC, DRD1 [PMID 14734786].
Found in complexes with one another: CALCA, DRD1 [PMID 14734786].
Found in complexes with one another: CALCB, DRD1 [PMID 14734786].
Found in complexes with one another: CCK, DRD1 [PMID 14734786].
Found in complexes with one another: CD40LG, DRD1 [PMID 14734786].
Found in complexes with one another: CD80, DRD1 [PMID 14734786].
Found in complexes with one another: CD86, DRD1 [PMID 14734786].
Found in complexes with one another: CGA, DRD1 [PMID 14734786].
Found in complexes with one another: CRH, DRD1 [PMID 14734786].
Found in complexes with one another: CSF2, DRD1 [PMID 14734786].
Found in complexes with one another: CSF3, DRD1 [PMID 14734786].
Found in complexes with one another: CXCL8, DRD1 [PMID 14734786].
Found in complexes with one another: DBI, DRD1 [PMID 14734786].
Found in complexes with one another: DHH, DRD1 [PMID 14734786].
Found in complexes with one another: DLL1, DRD1 [PMID 14734786].
Found in complexes with one another: DLL3, DRD1 [PMID 14734786].
Found in complexes with one another: DLL4, DRD1 [PMID 14734786].
Found in complexes with one another: DRD1, EDN1 [PMID 14734786].
Found in complexes with one another: DRD1, EDN2 [PMID 14734786].
Found in complexes with one another: DRD1, EDN3 [PMID 14734786].
Found in complexes with one another: DRD1, EGF [PMID 14734786].
Found in complexes with one another: DRD1, EPO [PMID 14734786].
Found in complexes with one another: DRD1, EREG [PMID 14734786].
Found in complexes with one another: DRD1, FASLG [PMID 14734786].
Found in complexes with one another: DRD1, FGF1 [PMID 14734786].
Found in complexes with one another: DRD1, FGF10 [PMID 14734786].
Found in complexes with one another: DRD1, FGF11 [PMID 14734786].
Found in complexes with one another: DRD1, FGF13 [PMID 14734786].
Found in complexes with one another: DRD1, FGF14 [PMID 14734786].
Found in complexes with one another: DRD1, FGF16 [PMID 14734786].
Found in complexes with one another: DRD1, FGF17 [PMID 14734786].
Found in complexes with one another: DRD1, FGF18 [PMID 14734786].
Found in complexes with one another: DRD1, FGF19 [PMID 14734786].
Found in complexes with one another: DRD1, FGF2 [PMID 14734786].
Found in complexes with one another: DRD1, FGF20 [PMID 14734786].
Found in complexes with one another: DRD1, FGF21 [PMID 14734786].
Found in complexes with one another: DRD1, FGF22 [PMID 14734786].
Found in complexes with one another: DRD1, FGF23 [PMID 14734786].
Found in complexes with one another: DRD1, FGF3 [PMID 14734786].
Found in complexes with one another: DRD1, FGF4 [PMID 14734786].
Found in complexes with one another: DRD1, FGF5 [PMID 14734786].
Found in complexes with one another: DRD1, FGF6 [PMID 14734786].
Found in complexes with one another: DRD1, FGF7 [PMID 14734786].
Found in complexes with one another: DRD1, FGF8 [PMID 14734786].
Found in complexes with one another: DRD1, FGF9 [PMID 14734786].
Found in complexes with one another: DRD1, FSHB [PMID 14734786].
Found in complexes with one another: DRD1, GAL [PMID 14734786].
Found in complexes with one another: DRD1, GAST [PMID 14734786].
Found in complexes with one another: DRD1, GCG [PMID 14734786].
Found in complexes with one another: DRD1, GDF10 [PMID 14734786].
Found in complexes with one another: DRD1, GDF11 [PMID 14734786].
Found in complexes with one another: DRD1, GDF2 [PMID 14734786].
Found in complexes with one another: DRD1, GDF3 [PMID 14734786].
Found in complexes with one another: DRD1, GDF5 [PMID 14734786].
Found in complexes with one another: DRD1, GDF6 [PMID 14734786].
Found in complexes with one another: DRD1, GDF7 [PMID 14734786].
Found in complexes with one another: DRD1, GDF9 [PMID 14734786].
Found in complexes with one another: DRD1, GDNF [PMID 14734786].
Found in complexes with one another: DRD1, GH1 [PMID 14734786].
Found in complexes with one another: DRD1, GHRH [PMID 14734786].
Found in complexes with one another: DRD1, GIP [PMID 14734786].
Found in complexes with one another: DRD1, GNRH1 [PMID 14734786].
Found in complexes with one another: DRD1, GRP [PMID 14734786].
Found in complexes with one another: DRD1, HBEGF [PMID 14734786].
Found in complexes with one another: DRD1, HGF [PMID 14734786].
Found in complexes with one another: DRD1, IFNA1 [PMID 14734786].
Found in complexes with one another: DRD1, IFNA10 [PMID 14734786].
Found in complexes with one another: DRD1, IFNA13 [PMID 14734786].
Found in complexes with one another: DRD1, IFNA14 [PMID 14734786].
Found in complexes with one another: DRD1, IFNA16 [PMID 14734786].
Found in complexes with one another: DRD1, IFNA17 [PMID 14734786].
Found in complexes with one another: DRD1, IFNA2 [PMID 14734786].
Found in complexes with one another: DRD1, IFNA21 [PMID 14734786].
Found in complexes with one another: DRD1, IFNA4 [PMID 14734786].
Found in complexes with one another: DRD1, IFNA5 [PMID 14734786].
Found in complexes with one another: DRD1, IFNA6 [PMID 14734786].
Found in complexes with one another: DRD1, IFNA7 [PMID 14734786].
Found in complexes with one another: DRD1, IFNA8 [PMID 14734786].
Found in complexes with one another: DRD1, IFNB1 [PMID 14734786].
Found in complexes with one another: DRD1, IFNG [PMID 14734786].
Found in complexes with one another: DRD1, IFNW1 [PMID 14734786].
Found in complexes with one another: DRD1, IGF1 [PMID 14734786].
Found in complexes with one another: DRD1, IGF2 [PMID 14734786].
Found in complexes with one another: DRD1, IHH [PMID 14734786].
Found in complexes with one another: DRD1, IL10 [PMID 14734786].
Found in complexes with one another: DRD1, IL11 [PMID 14734786].
Found in complexes with one another: DRD1, IL12A [PMID 14734786].
Found in complexes with one another: DRD1, IL12B [PMID 14734786].
Found in complexes with one another: DRD1, IL13 [PMID 14734786].
Found in complexes with one another: DRD1, IL15 [PMID 14734786].
Found in complexes with one another: DRD1, IL16 [PMID 14734786].
Found in complexes with one another: DRD1, IL17A [PMID 14734786].
Found in complexes with one another: DRD1, IL18 [PMID 14734786].
Found in complexes with one another: DRD1, IL1A [PMID 14734786].
Found in complexes with one another: DRD1, IL1B [PMID 14734786].
Found in complexes with one another: DRD1, IL3 [PMID 14734786].
Found in complexes with one another: DRD1, IL4 [PMID 14734786].
Found in complexes with one another: DRD1, IL5 [PMID 14734786].
Found in complexes with one another: DRD1, IL6 [PMID 14734786].
Found in complexes with one another: DRD1, IL7 [PMID 14734786].
Found in complexes with one another: DRD1, IL9 [PMID 14734786].
Found in complexes with one another: DRD1, INHA [PMID 14734786].
Found in complexes with one another: DRD1, INHBA [PMID 14734786].
Found in complexes with one another: DRD1, INHBB [PMID 14734786].
Found in complexes with one another: DRD1, INHBC [PMID 14734786].
Found in complexes with one another: DRD1, INHBE [PMID 14734786].
Found in complexes with one another: DRD1, INS [PMID 14734786].
Found in complexes with one another: DRD1, JAG1 [PMID 14734786].
Found in complexes with one another: DRD1, JAG2 [PMID 14734786].
Found in complexes with one another: DRD1, KITLG [PMID 14734786].
Found in complexes with one another: DRD1, KNG1 [PMID 14734786].
Found in complexes with one another: DRD1, LEP [PMID 14734786].
Found in complexes with one another: DRD1, LHB [PMID 14734786].
Found in complexes with one another: DRD1, LIF [PMID 14734786].
Found in complexes with one another: DRD1, LTA [PMID 14734786].
Found in complexes with one another: DRD1, MLN [PMID 14734786].
Found in complexes with one another: DRD1, MSTN [PMID 14734786].
Found in complexes with one another: DRD1, NDP [PMID 14734786].
Found in complexes with one another: DRD1, NGF [PMID 14734786].
Found in complexes with one another: DRD1, NODAL [PMID 14734786].
Found in complexes with one another: DRD1, NPPA [PMID 14734786].
Found in complexes with one another: DRD1, NPY [PMID 14734786].
Found in complexes with one another: DRD1, NRG1 [PMID 14734786].
Found in complexes with one another: DRD1, NRG2 [PMID 14734786].
Found in complexes with one another: DRD1, NRG3 [PMID 14734786].
Found in complexes with one another: DRD1, NRG4 [PMID 14734786].
Found in complexes with one another: DRD1, NTF3 [PMID 14734786].
Found in complexes with one another: DRD1, NTF4 [PMID 14734786].
Found in complexes with one another: DRD1, OXT [PMID 14734786].
Found in complexes with one another: DRD1, PDGFA [PMID 14734786].
Found in complexes with one another: DRD1, PDGFB [PMID 14734786].
Found in complexes with one another: DRD1, POMC [PMID 14734786].
Found in complexes with one another: DRD1, PPY [PMID 14734786].
Found in complexes with one another: DRD1, PRL [PMID 14734786].
Found in complexes with one another: DRD1, PRLH [PMID 14734786].
Found in complexes with one another: DRD1, PYY [PMID 14734786].
Found in complexes with one another: DRD1, SCT [PMID 14734786].
Found in complexes with one another: DRD1, SHH [PMID 14734786].
Found in complexes with one another: DRD1, SST [PMID 14734786].
Found in complexes with one another: DRD1, TAC1 [PMID 14734786].
Found in complexes with one another: DRD1, TAC3 [PMID 14734786].
Found in complexes with one another: DRD1, TGFA [PMID 14734786].
Found in complexes with one another: DRD1, TGFB1 [PMID 14734786].
Found in complexes with one another: DRD1, TGFB2 [PMID 14734786].
Found in complexes with one another: DRD1, TGFB3 [PMID 14734786].
Found in complexes with one another: DRD1, THPO [PMID 14734786].
Found in complexes with one another: DRD1, TNF [PMID 14734786].
Found in complexes with one another: DRD1, TNFSF10 [PMID 14734786].
Found in complexes with one another: DRD1, TRH [PMID 14734786].
Found in complexes with one another: DRD1, TSHB [PMID 14734786].
Found in complexes with one another: DRD1, TXLNA [PMID 14734786].
Found in complexes with one another: DRD1, VEGFA [PMID 14734786].
Found in complexes with one another: DRD1, VEGFB [PMID 14734786].
Found in complexes with one another: DRD1, VEGFC [PMID 14734786].
Found in complexes with one another: DRD1, VEGFD [PMID 14734786].
Found in complexes with one another: DRD1, VIP [PMID 14734786].
Found in complexes with one another: DRD1, WNT1 [PMID 14734786].
Found in complexes with one another: DRD1, WNT10A [PMID 14734786].
Found in complexes with one another: DRD1, WNT10B [PMID 14734786].
Found in complexes with one another: DRD1, WNT11 [PMID 14734786].
Found in complexes with one another: DRD1, WNT16 [PMID 14734786].
Found in complexes with one another: DRD1, WNT2 [PMID 14734786].
Found in complexes with one another: DRD1, WNT2B [PMID 14734786].
Found in complexes with one another: DRD1, WNT3 [PMID 14734786].
Found in complexes with one another: DRD1, WNT3A [PMID 14734786].
Found in complexes with one another: DRD1, WNT4 [PMID 14734786].
Found in complexes with one another: DRD1, WNT5A [PMID 14734786].
Found in complexes with one another: DRD1, WNT5B [PMID 14734786].
Found in complexes with one another: DRD1, WNT6 [PMID 14734786].
Found in complexes with one another: DRD1, WNT7A [PMID 14734786].
Found in complexes with one another: DRD1, WNT7B [PMID 14734786].
Found in complexes with one another: DRD1, WNT8A [PMID 14734786].
Found in complexes with one another: DRD1, WNT8B [PMID 14734786].
Found in complexes with one another: DRD1, WNT9A [PMID 14734786].
Found in complexes with one another: DRD1, WNT9B [PMID 14734786].
Found in complexes with one another: DRD2, GNAQ, GNB3, GNGT2 [PMID 14734786].
Found in complexes with one another: DRD2, GNB5 [PMID 14734786].
Found in complexes with one another: AGT, DRD2 [PMID 14734786].
Found in complexes with one another: AREG, DRD2 [PMID 14734786].
Found in complexes with one another: AVP, DRD2 [PMID 14734786].
Found in complexes with one another: BDNF, DRD2 [PMID 14734786].
Found in complexes with one another: BMP10, DRD2 [PMID 14734786].
Found in complexes with one another: BMP15, DRD2 [PMID 14734786].
Found in complexes with one another: BMP2, DRD2 [PMID 14734786].
Found in complexes with one another: BMP3, DRD2 [PMID 14734786].
Found in complexes with one another: BMP4, DRD2 [PMID 14734786].
Found in complexes with one another: BMP5, DRD2 [PMID 14734786].
Found in complexes with one another: BMP6, DRD2 [PMID 14734786].
Found in complexes with one another: BMP7, DRD2 [PMID 14734786].
Found in complexes with one another: BMP8B, DRD2 [PMID 14734786].
Found in complexes with one another: BTC, DRD2 [PMID 14734786].
Found in complexes with one another: CALCA, DRD2 [PMID 14734786].
Found in complexes with one another: CALCB, DRD2 [PMID 14734786].
Found in complexes with one another: CCK, DRD2 [PMID 14734786].
Found in complexes with one another: CD40LG, DRD2 [PMID 14734786].
Found in complexes with one another: CD80, DRD2 [PMID 14734786].
Found in complexes with one another: CD86, DRD2 [PMID 14734786].
Found in complexes with one another: CGA, DRD2 [PMID 14734786].
Found in complexes with one another: CRH, DRD2 [PMID 14734786].
Found in complexes with one another: CSF2, DRD2 [PMID 14734786].
Found in complexes with one another: CSF3, DRD2 [PMID 14734786].
Found in complexes with one another: CXCL8, DRD2 [PMID 14734786].
Found in complexes with one another: DBI, DRD2 [PMID 14734786].
Found in complexes with one another: DHH, DRD2 [PMID 14734786].
Found in complexes with one another: DLL1, DRD2 [PMID 14734786].
Found in complexes with one another: DLL3, DRD2 [PMID 14734786].
Found in complexes with one another: DLL4, DRD2 [PMID 14734786].
Found in complexes with one another: DRD2, EDN1 [PMID 14734786].
Found in complexes with one another: DRD2, EDN2 [PMID 14734786].
Found in complexes with one another: DRD2, EDN3 [PMID 14734786].
Found in complexes with one another: DRD2, EGF [PMID 14734786].
Found in complexes with one another: DRD2, EPO [PMID 14734786].
Found in complexes with one another: DRD2, EREG [PMID 14734786].
Found in complexes with one another: DRD2, FASLG [PMID 14734786].
Found in complexes with one another: DRD2, FGF1 [PMID 14734786].
Found in complexes with one another: DRD2, FGF10 [PMID 14734786].
Found in complexes with one another: DRD2, FGF11 [PMID 14734786].
Found in complexes with one another: DRD2, FGF13 [PMID 14734786].
Found in complexes with one another: DRD2, FGF14 [PMID 14734786].
Found in complexes with one another: DRD2, FGF16 [PMID 14734786].
Found in complexes with one another: DRD2, FGF17 [PMID 14734786].
Found in complexes with one another: DRD2, FGF18 [PMID 14734786].
Found in complexes with one another: DRD2, FGF19 [PMID 14734786].
Found in complexes with one another: DRD2, FGF2 [PMID 14734786].
Found in complexes with one another: DRD2, FGF20 [PMID 14734786].
Found in complexes with one another: DRD2, FGF21 [PMID 14734786].
Found in complexes with one another: DRD2, FGF22 [PMID 14734786].
Found in complexes with one another: DRD2, FGF23 [PMID 14734786].
Found in complexes with one another: DRD2, FGF3 [PMID 14734786].
Found in complexes with one another: DRD2, FGF4 [PMID 14734786].
Found in complexes with one another: DRD2, FGF5 [PMID 14734786].
Found in complexes with one another: DRD2, FGF6 [PMID 14734786].
Found in complexes with one another: DRD2, FGF7 [PMID 14734786].
Found in complexes with one another: DRD2, FGF8 [PMID 14734786].
Found in complexes with one another: DRD2, FGF9 [PMID 14734786].
Found in complexes with one another: DRD2, FSHB [PMID 14734786].
Found in complexes with one another: DRD2, GAL [PMID 14734786].
Found in complexes with one another: DRD2, GAST [PMID 14734786].
Found in complexes with one another: DRD2, GCG [PMID 14734786].
Found in complexes with one another: DRD2, GDF10 [PMID 14734786].
Found in complexes with one another: DRD2, GDF11 [PMID 14734786].
Found in complexes with one another: DRD2, GDF2 [PMID 14734786].
Found in complexes with one another: DRD2, GDF3 [PMID 14734786].
Found in complexes with one another: DRD2, GDF5 [PMID 14734786].
Found in complexes with one another: DRD2, GDF6 [PMID 14734786].
Found in complexes with one another: DRD2, GDF7 [PMID 14734786].
Found in complexes with one another: DRD2, GDF9 [PMID 14734786].
Found in complexes with one another: DRD2, GDNF [PMID 14734786].
Found in complexes with one another: DRD2, GH1 [PMID 14734786].
Found in complexes with one another: DRD2, GHRH [PMID 14734786].
Found in complexes with one another: DRD2, GIP [PMID 14734786].
Found in complexes with one another: DRD2, GNRH1 [PMID 14734786].
Found in complexes with one another: DRD2, GRP [PMID 14734786].
Found in complexes with one another: DRD2, HBEGF [PMID 14734786].
Found in complexes with one another: DRD2, HGF [PMID 14734786].
Found in complexes with one another: DRD2, IFNA1 [PMID 14734786].
Found in complexes with one another: DRD2, IFNA10 [PMID 14734786].
Found in complexes with one another: DRD2, IFNA13 [PMID 14734786].
Found in complexes with one another: DRD2, IFNA14 [PMID 14734786].
Found in complexes with one another: DRD2, IFNA16 [PMID 14734786].
Found in complexes with one another: DRD2, IFNA17 [PMID 14734786].
Found in complexes with one another: DRD2, IFNA2 [PMID 14734786].
Found in complexes with one another: DRD2, IFNA21 [PMID 14734786].
Found in complexes with one another: DRD2, IFNA4 [PMID 14734786].
Found in complexes with one another: DRD2, IFNA5 [PMID 14734786].
Found in complexes with one another: DRD2, IFNA6 [PMID 14734786].
Found in complexes with one another: DRD2, IFNA7 [PMID 14734786].
Found in complexes with one another: DRD2, IFNA8 [PMID 14734786].
Found in complexes with one another: DRD2, IFNB1 [PMID 14734786].
Found in complexes with one another: DRD2, IFNG [PMID 14734786].
Found in complexes with one another: DRD2, IFNW1 [PMID 14734786].
Found in complexes with one another: DRD2, IGF1 [PMID 14734786].
Found in complexes with one another: DRD2, IGF2 [PMID 14734786].
Found in complexes with one another: DRD2, IHH [PMID 14734786].
Found in complexes with one another: DRD2, IL10 [PMID 14734786].
Found in complexes with one another: DRD2, IL11 [PMID 14734786].
Found in complexes with one another: DRD2, IL12A [PMID 14734786].
Found in complexes with one another: DRD2, IL12B [PMID 14734786].
Found in complexes with one another: DRD2, IL13 [PMID 14734786].
Found in complexes with one another: DRD2, IL15 [PMID 14734786].